One subsystem of Nogales2020 - Genome-scale metabolic network of Pseudomonas putida (iJN1462) (BioModels BIOMD0000001093), a genome-scale metabolic model of Pseudomonas putida: 3 reactions and 4 genes.
The model assigns no subsystems; reactions are grouped by the KEGG pathway of their KEGG reaction, so a group may be only a fragment of its pathway.

1. 4-hydroxy-2-oxopentanoate aldolase, EC 4.1.3.39, 4.1.2.n4
   4-Hydroxy-2-oxopentanoate => Acetaldehyde + Pyruvate  (cytosol)
   Genes: pWW0_092
   KEGG R00750; MetaNetX MNXR100679

2. Acetaldehyde dehydrogenase (acetylating), EC 1.2.1.10
   Acetaldehyde + CoA + NAD+ <=> Acetyl-CoA + H+ + NADH  (cytosol)
   Genes: pWW0_093
   Rhea 23290, 23291; KEGG R00228; MetaNetX MNXR95210

3. 4 oxalocrotonate tautomerase, EC 5.3.2.6
   2-Hydroxymuconate <=> 4-oxalocrotonate  (cytosol)
   Genes: pWW0_090 or PP_2504
   Rhea 32212, 32211; KEGG R03966; MetaNetX MNXR126540

Genes: pWW0_092, pWW0_090, PP_2504, pWW0_093

Subsystem: Dioxin degradation